oxalate degradation II

Source: MetaCyc pathway diagram

Identifier: PWY-6695

Processes:
1. oxalate + succinyl-CoA => oxalyl-CoA + succinate
   catalysed by: oxalate CoA-transferase
2. H+ + oxalyl-CoA => CO2 + formyl-CoA
   catalysed by: Oxc; oxalyl-CoA decarboxylase (needs or is activated by thiamine diphosphate) (inhibited by Mg2+, p-chloromercuriphenylsulfonate); Oxc (inhibited by coenzyme A); AT5G17380.1
3. formyl-CoA + oxalate => formate + oxalyl-CoA
   catalysed by: Frc (inhibited by acetyl-CoA, coenzyme A, oxalate); Frc
